ANTXR1: pathway-derived functional interactions
Reactome functional interaction network. Organism: Homo sapiens.

- ANTXR1 is acted on by [activation] PDCD6IP.
- ANTXR1 is acted on by [expression control] TCF7L2, TP53.
- ANTXR1 is functionally linked, without direction, to [catalysis, inhibition] FURIN.
- ANTXR1 is functionally linked, without direction, to [shared input] ANTXR2.